Organism: Homo sapiens

Regulation collected from pathway and interaction resources:
F2 (Prothrombin) activates (majority of sources) or inhibits [this gene product] [ACSN, CellChatDB, CellPhoneDB, CellTalkDB, Cui2007, DIP, EMBRACE, Fantom5, HINT, HPMR, HPRD, KEGG, Ramilowski2015, SIGNOR, SPIKE, STRING, Wang, connectomeDB2020, iTALK; PMID 14652070, 15707890, 10644723, 10978167, 11356985, 12563219, 9058715, 18250335, 19586901, 20236938, 8136362, 22972936, 23450633]
GNAI2 (Guanine nucleotide-binding protein G(i) subunit alpha-2) acts on [this gene product] [CellTalkDB, Cellinker, EMBRACE, Fantom5, HPRD, Ramilowski2015, SPIKE, connectomeDB2020, iTALK; PMID 10644723, 8982657, 9, 16189514]
KLK1 (Kallikrein-1) acts on [this gene product] [CellChatDB; PMID 33543017, 35102281]
PROCR (Endothelial protein C receptor) acts on [this gene product] [Cellinker, HINT, IntAct; PMID 17299037, 20826780]
SNX1 (Sorting nexin-1) activates [this gene product] [HPRD, SPIKE, Wang; PMID 12058063, 16189514]
AR (Androgen receptor) activates [this gene product] [SPIKE; PMID 15629896]
BICD1 (Protein bicaudal D homolog 1) acts on [this gene product] [Cellinker; PMID 20164183]
BMX (Cytoplasmic tyrosine-protein kinase BMX) inhibits [this gene product] [SIGNOR, Sparser; PMID 31910739]
CAPN1 (Calpain-1 catalytic subunit) activates (majority of sources) or inhibits [this gene product] [HPRD, SIGNOR; PMID 10978167]
CTSG (Cathepsin G) activates (majority of sources) or inhibits [this gene product] [CellChatDB, HPRD, KEGG, SIGNOR, Wang; PMID 10978167]
DVL1 (Segment polarity protein dishevelled homolog DVL-1) activates [this gene product] [CA1, Cui2007, Wang; PMID 11433294]
ELANE (Neutrophil elastase) activates (majority of sources) or inhibits [this gene product] [HPRD, SIGNOR; PMID 10978167]
F2RL1 (Proteinase-activated receptor 2) acts on [this gene product] [Cellinker; PMID 27127302]
ITGA2B (Integrin alpha-IIb) acts on [this gene product] [Cellinker; PMID 28034890]
ITGB3 (Integrin beta-3) acts on [this gene product] [Cellinker; PMID 28034890]
KLK14 (Kallikrein-14) acts on [this gene product] [CellChatDB; PMID 35102281]
KLK2 (Kallikrein-2) acts on [this gene product] [CellChatDB; PMID 35102281]
KLK4 (Kallikrein-4) activates [this gene product] [CellChatDB, Wang; PMID 35102281]
KLK6 (Kallikrein-6) acts on [this gene product] [CellChatDB; PMID 35102281]
KLK8 (Kallikrein-8) acts on [this gene product] [CellChatDB; PMID 34552064]
MMP2 (72 kDa type IV collagenase) acts on [this gene product] [Cellinker; PMID 28034890]
PARD3 (Partitioning defective 3 homolog) acts on [this gene product] [Cellinker; PMID 27127302]
PLG (Plasminogen) activates (majority of sources) or inhibits [this gene product] [CellChatDB, CellTalkDB, EMBRACE, Fantom5, HPRD, Ramilowski2015, SIGNOR, Wang, connectomeDB2020, iTALK; PMID 10978167]
PRTN3 (Myeloblastin) activates (majority of sources) or inhibits [this gene product] [HPRD, SIGNOR; PMID 10978167]
STK11 (Serine/threonine-protein kinase STK11) activates [this gene product] [SIGNOR; PMID 23271647]
Signalling regulators without a cited paper, each activates [this gene product]: GRK1, GRK2, GRK3, GRK4, GRK5, GRK6, GRK7, PROC, TFAP2A [Wang]; GZMA, PRSS1, PRSS2, PRSS3 [CellChatDB, Wang]
Signalling regulators without a cited paper, each inhibits [this gene product]: SPHK1 [Wang]
TFAP2A (Transcription factor AP-2-alpha) represses transcription of [this gene product] [DoRothEA-A, ExTRI, HTRI, HTRIdb, NTNU.Curated, RegNetwork, TRED, TRRUST, DoRothEA confidence A; PMID 11310795, 12789289, 12975361, 20805990]
AR (Androgen receptor) induces transcription of [this gene product] [ExTRI, HTRIdb, NTNU.Curated; PMID 15629896, 20610535]
SP1 (Transcription factor Sp1) induces transcription of [this gene product] [DoRothEA-A, ExTRI, HTRI, HTRIdb, NTNU.Curated, TRRUST, DoRothEA confidence A; PMID 12975361, 9494121]
EGR1 (Early growth response protein 1) induces transcription of [this gene product] [ExTRI, NTNU.Curated; PMID 17942914]
FOSB+JUN complex induces transcription of [this gene product] [ExTRI, NTNU.Curated; PMID 21966428]
FOSB+JUNB complex induces transcription of [this gene product] [ExTRI, NTNU.Curated; PMID 21966428]
FOSB+JUND complex induces transcription of [this gene product] [ExTRI, NTNU.Curated; PMID 21966428]
FOSL1+JUN complex induces transcription of [this gene product] [ExTRI, NTNU.Curated; PMID 21966428]
FOSL1+JUNB complex induces transcription of [this gene product] [ExTRI, NTNU.Curated; PMID 21966428]
FOSL1+JUND complex induces transcription of [this gene product] [ExTRI, NTNU.Curated; PMID 21966428]
FOSL2+JUN complex induces transcription of [this gene product] [ExTRI, NTNU.Curated; PMID 21966428]
FOSL2+JUNB complex induces transcription of [this gene product] [ExTRI, NTNU.Curated; PMID 21966428]
FOSL2+JUND complex induces transcription of [this gene product] [ExTRI, NTNU.Curated; PMID 21966428]
FOS+JUN complex induces transcription of [this gene product] [ExTRI, NTNU.Curated; PMID 21966428]
FOS+JUNB complex induces transcription of [this gene product] [ExTRI, NTNU.Curated; PMID 21966428]
FOS+JUND complex induces transcription of [this gene product] [ExTRI, NTNU.Curated; PMID 21966428]
FOXP3 (Forkhead box protein P3) regulates transcription of [this gene product] [HTRIdb; PMID 20554955]
JUN complex induces transcription of [this gene product] [ExTRI, NTNU.Curated; PMID 21966428]
JUN (Transcription factor Jun) induces transcription of [this gene product] [NTNU.Curated; PMID 21966428]
JUNB complex induces transcription of [this gene product] [ExTRI, NTNU.Curated; PMID 21966428]
JUNB+JUND complex induces transcription of [this gene product] [ExTRI, NTNU.Curated; PMID 21966428]
JUND complex induces transcription of [this gene product] [ExTRI, NTNU.Curated; PMID 21966428]
JUN+JUNB complex induces transcription of [this gene product] [ExTRI, NTNU.Curated; PMID 21966428]
JUN+JUND complex induces transcription of [this gene product] [ExTRI, NTNU.Curated; PMID 21966428]
NFATC1 (Nuclear factor of activated T-cells, cytoplasmic 1) induces transcription of [this gene product] [GEREDB, KEGG; PMID 19460777]
PAX8 (Paired box protein Pax-8) induces transcription of [this gene product] [HTRI, HTRIdb, DoRothEA confidence D; PMID 18632625]
SP3 (Transcription factor Sp3) induces transcription of [this gene product] [ExTRI, GEREDB, NTNU.Curated, RegNetwork, TRED, TRRUST, DoRothEA confidence A; PMID 9494121]
STAT3 (Signal transducer and activator of transcription 3) induces transcription of [this gene product] [ENCODE-proximal, TRRUST, DoRothEA confidence D; PMID 23504318]
TP53 (Cellular tumor antigen p53) represses transcription of [this gene product] [ExTRI, GEREDB, NTNU.Curated, PAZAR, DoRothEA confidence D; PMID 18820708]
TWIST1 (Twist-related protein 1) represses transcription of [this gene product] [SIGNOR, TRRUST, DoRothEA confidence D; PMID 19051271]
TWIST2 (Twist-related protein 2) represses transcription of [this gene product] [SIGNOR, TRRUST, DoRothEA confidence D; PMID 19051271]
Small molecules without a cited paper, each acts on [this gene product]: 5426, 5460769 [CancerDrugsDB]
Cleavage at Arg25 by F2 [SIGNOR; PMID 10978167]
Cleavage at Lys32 by PLG [SIGNOR; PMID 10978167]; CAPN1 [SIGNOR; PMID 10978167]
Cleavage at Ala36 by PRTN3 [SIGNOR; PMID 10978167]; ELANE [SIGNOR; PMID 10978167]
Cleavage at Arg41 by PLG [SIGNOR; PMID 10978167]; CTSG [SIGNOR; PMID 10978167]; F2 [SIGNOR; PMID 10978167]
Cleavage at Phe43 by CTSG [SIGNOR; PMID 10978167]; F2 [SIGNOR; PMID 10978167]
Cleavage at Pro48 by PRTN3 [SIGNOR; PMID 10978167]
Cleavage at Pro54 by PRTN3 [SIGNOR; PMID 10978167]
Cleavage at Phe55 by CTSG [SIGNOR; PMID 10978167]
Cleavage at Tyr69 by CTSG [SIGNOR; PMID 10978167]
Cleavage at Arg70 by PLG [SIGNOR; PMID 10978167]
Cleavage at Val72 by PRTN3 [SIGNOR; PMID 10978167]; ELANE [SIGNOR; PMID 10978167]
Cleavage at Lys76 by PLG [SIGNOR; PMID 10978167]; CAPN1 [SIGNOR; PMID 10978167]
Cleavage at Ala86 by ELANE [SIGNOR; PMID 10978167]
Cleavage at Ala92 by PRTN3 [SIGNOR; PMID 10978167]
Phosphorylation at Tyr381 by BMX [SIGNOR, Sparser; PMID 31910739]
Phosphorylation at Tyr383 by BMX [SIGNOR, Sparser; PMID 31910739]
Binding partners, no direction known: GPRASP1 [HPRD, InnateDB; PMID 15452121]; HEBP1 [KEGG]; NFE2L2 [KEGG]; PAWR [Cui2007, Wang]

Intercellular roles and location: adhesion, cell adhesion, cell surface, extracellular, intracellular, matrix adhesion, plasma membrane, plasma membrane transmembrane, receptor, transmembrane

Target: F2R
Identifier: P25116
Protein name: Proteinase-activated receptor 1